Elongator holoenzyme complex
Organism: Homo sapiens
Complex Portal accession: CPX-1949
Also called: RNA polymerase II elongator complex; holo-elongator complex; ELP1:ELP2:ELP3:ELP4:ELP5:ELP6
Assembly: Heterododecamer

N-acetyltransferase which acts to form modified wobble uridines in tRNA, such as 5-methoxycarbonylmethyl-uridine (mcm5U), 5-methoxycarbonylmethyl-2-thio-uridine (mcm5s2U), and 5-carbamoylmethyl-uridine (ncm5U). These sites influence the recognition rate and affinity between incoming tRNAs and codons in the A site of the translating ribosome, stablizing transient pausing events thus supporting proper domain folding of the nascent polypeptide chains during the elongation phase of the ribosome‐mediated translation process.

Gene Ontology: tRNA wobble uridine modification (GO:0002098); regulation of translation (GO:0006417); elongator complex (GO:0033588); N-acetyltransferase activity (GO:0008080); tRNA binding (GO:0000049)

Components:
- ELP1 (Elongator complex protein 1, UniProt O95163), 2 copies
- ELP6 (Elongator complex protein 6, UniProt Q0PNE2), 2 copies
- ELP2 (Elongator complex protein 2, UniProt Q6IA86), 2 copies
- ELP5 (Elongator complex protein 5, UniProt Q8TE02), 2 copies
- ELP4 (Elongator complex protein 4, UniProt Q96EB1), 2 copies
- ELP3 (Elongator complex protein 3, UniProt Q9H9T3), 2 copies

EC: 2.3.1
Reactome: R-HSA-3318420
hu.MAP: huMAP3_04830.1
Evidence: physical interaction evidence used in manual assertion (ECO:0000353); intact:EBI-6555885
References: PMID 17320508